Kinetic measurements of one enzymatic reaction
Homo sapiens: With oxygen as acceptor (EC 1.5.3), SMOX (Q9NWM0). Source: Metabolic stability of alpha-methylated polyamine derivatives and their use as substitutes for the natural polyamines (PMID 15611107).
  forward direction; tissue liver; recombinant; pH 9.5, 37 °C; concentration(Bis-alpha-methylspermine) 1e-05 to 0.001 M, Km(Bis-alpha-methylspermine) 0.0001 M, Vmax 2.333e-05 mol s^-1 g^-1
Homo sapiens: spermine oxidase (EC 1.5.3.16), PAOX (Q6QHF9). Source: Metabolic stability of alpha-methylated polyamine derivatives and their use as substitutes for the natural polyamines (PMID 15611107).
  forward direction; tissue liver; recombinant; pH 9.5, 37 °C; concentration(Bis-alpha-methylspermine) 1e-05 to 0.001 M, Km(Bis-alpha-methylspermine) 4.7e-05 M, Vmax 1.5e-05 mol s^-1 g^-1
  forward direction; tissue liver; recombinant; pH 9.5, 37 °C; Km(Bis-alpha-methylspermine) 2.9e-05 M, Vmax 6.833e-05 mol s^-1 g^-1, concentration(Bis-alpha-methylspermine) 1e-05 to 0.001 M

Reaction: H2O + O2 + Bis-alpha-methylspermine <-> H2O2 + 3-Aminopropanal + Bis-alpha-methylspermidine (SABIO-RK)